MNXR190874: Diaminopimelate decarboxylase

Reaction: L-lysine (MNXM1364268) + CO2 (MNXM13) = H(+) (MNXM1) + meso-2,6-diaminopimelate (MNXM529)
Mass and charge balanced.
Compounds:
- L-lysine (MNXM1364268; chebi:32551), C6H15N2O2, charge 1, SMILES [NH3+]CCCC[C@H]([NH3+])C(=O)[O-]
- CO2 (MNXM13; chebi:16526), CO2, charge 0, SMILES O=C=O
- H(+) (MNXM1; mnx:PROTON), H, charge 1, SMILES [H+]
- meso-2,6-diaminopimelate (MNXM529; chebi:57791), C7H14N2O4, charge 0, SMILES [NH3+][C@H](CCC[C@H]([NH3+])C(=O)[O-])C(=O)[O-]
EC numbers: 4.1.1.20 (diaminopimelate decarboxylase)

The same reaction in each source database:
- BiGG DAPDC (Diaminopimelate decarboxylase): CO2 CO2 + L-Lysine = Meso-2,6-Diaminoheptanedioate + H+
- BiGG DAPDC_h (Diaminopimelate decarboxylase): CO2 CO2 + L-Lysine = H+ + Meso-2,6-Diaminoheptanedioate
- KEGG R00451 (meso-2,6-diaminoheptanedioate carboxy-lyase (L-lysine-forming)): meso-2,6-Diaminoheptanedioate <=> L-Lysine + CO2
- MetaCyc DIAMINOPIMDECARB-RXN: meso-diaminopimelate + H+ => L-lysine + CO2
- Rhea 15101: meso-2,6-diaminopimelate + H(+) = L-lysine + CO2
- SABIO-RK 890: meso-2,6-Diaminoheptanedioate = L-Lysine + CO2
- ModelSEED rxn00313 (meso-2,6-diaminoheptanedioate carboxy-lyase (L-lysine-forming); DAP-decarboxylase; R00451; diaminopimelate decarboxylase; diaminopimelatedecarboxylase; diaminopimelic acid decarboxylase; meso-2,6-Diaminoheptanedioate carboxy-lyase; meso-2,6-diaminoheptanedioate carboxy-lyase; meso-diaminopimelate decarboxylase): H+ + meso-2,6-Diaminopimelate = CO2 + L-Lysine
- ModelSEED rxn27788 (DIAMINOPIMDECARB-RXN.d; DAP-decarboxylase; diaminopimelate decarboxylase; diaminopimelatedecarboxylase; diaminopimelic acid decarboxylase; meso-2,6-Diaminoheptanedioate carboxy-lyase; meso-2,6-diaminoheptanedioate carboxy-lyase; meso-2,6-diaminoheptanedioate carboxy-lyase (L-lysine-forming); meso-diaminopimelate decarboxylase): H+ + meso-2,6-Diaminopimelate = CO2 + L-Lysine
- ModelSEED rxn33985 (Diaminopimelate Decarboxylase; JM_Cre_367): H+ + meso-2,6-Diaminopimelate = CO2 + Lysine
- VMH DAPDC: h + meso-2,6-Diaminoheptanedioate => Carbon dioxide + L-lysine
